A lipid-related gene of Arabidopsis thaliana (LIPID MAPS Proteome Database).

EC Number: 6.2.1.-
Function: May act as an acid--thiol ligase that activates carboxylic acids by forming acyl-CoAs. {ECO:0000250}.
Similarity: Belongs to the ATP-dependent AMP-binding enzyme family. {ECO:0000305}.
Tissue Specificity: Expressed in roots, leaves, stems, flowers and developing seeds. {ECO:0000269 PubMed:12805634}.
BioCyc pathways: benzoate biosynthesis I (CoA-dependent, beta-oxidative); benzoate degradation II (aerobic and anaerobic); isoleucine biosynthesis I; isoleucine biosynthesis I (from threonine)
GO function: ligase activity (IEA)
GO process: fatty acid metabolic process (IEA)
Domains: AMP-binding enzyme C-terminal domain; AMP-binding, conserved site; AMP-dependent synthetase/ligase

The entry described above is AT1G77240, acyl-activating enzyme 2 (Arabidopsis thaliana).